(2E,4Z,6E)-5-formyl-2-hydroxy-8-oxoocta-2,4,6-trienoate (cpd32004) in ModelSEED biochemistry

formula C9H7O5, charge -1, mass 195.151; SMILES O=C/C=C/C(C=O)=C/C=C(/O)C(=O)[O-]; InChIKey IGPCHXWXWBHSFS-WTTCWNDYSA-M

Synonyms: (2E,4Z,6E)-5-formyl-2-hydroxy-8-oxoocta-2,4,6-trienoic acid

MetaCyc CPD-18131

Formed in:
- O2 + Caffeyl aldehyde => H+ + (2E,4Z,6E)-5-formyl-2-hydroxy-8-oxoocta-2,4,6-trienoate (rxn45875)
Consumed in:
- (2E,4Z,6E)-5-formyl-2-hydroxy-8-oxoocta-2,4,6-trienoate => 2-hydroxy-3-[(1E)-3-oxoprop-1-en-1-yl]-2H-pyran-6-carboxylate (rxn47666)